EC 5.3.3.14: trans-2-decenoyl-[acyl-carrier-protein] isomerase

Reaction catalysed:
- (2E)-decenoyl-[ACP] = (3Z)-decenoyl-[ACP]
Other names: beta-hydroxydecanoyl thioester dehydrase; trans-2,cis-3-decenoyl-ACP isomerase; trans-2-decenoyl-ACP isomerase
Comments:
- While the enzyme from Escherichia coli is highly specific for the 10-carbon enoyl-ACP, the enzyme from Streptococcus pneumoniae can also use the 12-carbon enoyl-ACP as substrate in vitro but not 14- or 16-carbon enoyl-ACPs.
- ACP can be replaced by either CoA or N-acetylcysteamine thioesters.
- The cis-3-enoyl product is required to form unsaturated fatty acids, such as palmitoleic acid and cis-vaccenic acid, in dissociated (or type II) fatty-acid biosynthesis.
Class: Isomerases (EC 5.-.-.-) > Intramolecular oxidoreductases (EC 5.3.-.-) > Transposing C=C bonds (EC 5.3.3.-)
Rhea reactions: (2E)-decenoyl-[ACP] = (3Z)-decenoyl-[ACP] (RHEA:23568)
Pathways recorded on its proteins:
- Lipid metabolism; fatty acid biosynthesis (193)

Swiss-Prot proteins (193 in 193 organisms):
- Actinobacillus pleuropneumoniae serotype 3 (strain JL03): fabA (B0BTG8)
- Actinobacillus pleuropneumoniae serotype 5b (strain L20): fabA (A3N3I3)
- Actinobacillus pleuropneumoniae serotype 7 (strain AP76): fabA (B3H2V8)
- Actinobacillus succinogenes (strain ATCC 55618 / DSM 22257 / CCUG 43843 / 130Z): fabA (A6VPA5)
- Afipia carboxidovorans (strain ATCC 49405 / DSM 1227 / KCTC 32145 / OM5) (Oligotropha carboxidovorans): fabA (B6JCR2)
- Agrobacterium fabrum (strain C58 / ATCC 33970) (Agrobacterium tumefaciens (strain C58)): fabA (Q7D235)
- Alcanivorax borkumensis (strain ATCC 700651 / DSM 11573 / NCIMB 13689 / SK2): fabA (Q0VRB5)
- Aliivibrio fischeri (strain ATCC 700601 / ES114) (Vibrio fischeri): fabA (Q5E5A9)
- Aliivibrio fischeri (strain MJ11) (Vibrio fischeri): fabA (B5FE24)
- Aliivibrio salmonicida (strain LFI1238) (Vibrio salmonicida (strain LFI1238)): fabA (B6ELS3)
- Alkalilimnicola ehrlichii (strain ATCC BAA-1101 / DSM 17681 / MLHE-1): fabA (Q0A8W4)
- Azotobacter vinelandii (strain DJ / ATCC BAA-1303): fabA (C1DLY7)
- Baumannia cicadellinicola subsp. Homalodisca coagulata: fabA (Q1LT61)
- Blochmanniella floridana: fabA (Q7U352)
- Blochmanniella pennsylvanica (strain BPEN): fabA (Q492P4)
- Bradyrhizobium diazoefficiens (strain JCM 10833 / BCRC 13528 / IAM 13628 / NBRC 14792 / USDA 110): fabA (Q89WC3)
- Bradyrhizobium sp. (strain BTAi1 / ATCC BAA-1182): fabA (A5E877)
- Bradyrhizobium sp. (strain ORS 278): fabA (A4YJF9)
- Brucella abortus (strain 2308): fabA (Q2YQQ8)
- Brucella abortus (strain S19): fabA (B2S9G5)
- Brucella abortus biovar 1 (strain 9-941): fabA (Q57A93)
- Brucella anthropi (strain ATCC 49188 / DSM 6882 / CCUG 24695 / JCM 21032 / LMG 3331 / NBRC 15819 / NCTC 12168 / Alc 37) (Ochrobactrum anthropi): fabA (A6WWV7)
- Brucella canis (strain ATCC 23365 / NCTC 10854 / RM-666): fabA (A9MA02)
- Brucella melitensis biotype 1 (strain ATCC 23456 / CCUG 17765 / NCTC 10094 / 16M): fabA (P64103)
- Brucella melitensis biotype 2 (strain ATCC 23457): fabA (C0RG54)
- Brucella ovis (strain ATCC 25840 / 63/290 / NCTC 10512): fabA (A5VTB9)
- Brucella suis (strain ATCC 23445 / NCTC 10510): fabA (B0CK19)
- Brucella suis biovar 1 (strain 1330): fabA (P64104)
- Caulobacter sp. (strain K31): fabA (B0T7B6)
- Caulobacter vibrioides (strain ATCC 19089 / CIP 103742 / CB 15) (Caulobacter crescentus): fabA (Q9A246)
- Caulobacter vibrioides (strain NA1000 / CB15N) (Caulobacter crescentus): fabA (B8GVZ8)
- Cellvibrio japonicus (strain Ueda107) (Pseudomonas fluorescens subsp. cellulosa): fabA (B3PK88)
- Chelativorans sp. (strain BNC1): fabA (Q11BB9)
- Chromohalobacter israelensis (strain ATCC BAA-138 / DSM 3043 / CIP 106854 / NCIMB 13768 / 1H11) (Chromohalobacter salexigens): fabA (Q1R0D9)
- Citrobacter koseri (strain ATCC BAA-895 / CDC 4225-83 / SGSC4696): fabA (A8AIC5)
- Colwellia psychrerythraea (strain 34H / ATCC BAA-681) (Vibrio psychroerythus): fabA (Q47Z14)
- Cronobacter sakazakii (strain ATCC BAA-894) (Enterobacter sakazakii): fabA (A7MEX0)
- Ectopseudomonas mendocina (strain ymp) (Pseudomonas mendocina): fabA (A4XV59)
- Edwardsiella ictaluri (strain 93-146): fabA (C5BD83)
- Enterobacter sp. (strain 638): fabA (A4W8W6)
- Erwinia tasmaniensis (strain DSM 17950 / CFBP 7177 / CIP 109463 / NCPPB 4357 / Et1/99): fabA (B2VDE7)
- Escherichia coli (strain 55989 / EAEC): fabA (B7LE54)
- Escherichia coli (strain ATCC 8739 / DSM 1576 / NBRC 3972 / NCIMB 8545 / WDCM 00012 / Crooks): fabA (B1IVX8)
- Escherichia coli (strain K12 / DH10B): fabA (B1X8Q8)
- Escherichia coli (strain K12 / MC4100 / BW2952): fabA (C4ZQ80)
- Escherichia coli (strain K12): fabA (P0A6Q3)
- Escherichia coli (strain SE11): fabA (B6I928)
- Escherichia coli (strain SMS-3-5 / SECEC): fabA (B1LJQ9)
- Escherichia coli (strain UTI89 / UPEC): fabA (Q1RDR0)
- Escherichia coli O127:H6 (strain E2348/69 / EPEC): fabA (B7UN33)
- Escherichia coli O139:H28 (strain E24377A / ETEC): fabA (A7ZK57)
- Escherichia coli O157:H7: fabA (P0A6Q4)
- Escherichia coli O157:H7 (strain EC4115 / EHEC): fabA (B5YT84)
- Escherichia coli O17:K52:H18 (strain UMN026 / ExPEC): fabA (B7N3B6)
- Escherichia coli O45:K1 (strain S88 / ExPEC): fabA (B7MHQ6)
- Escherichia coli O6:H1 (strain CFT073 / ATCC 700928 / UPEC): fabA (Q8FJ83)
- Escherichia coli O6:K15:H31 (strain 536 / UPEC): fabA (Q0TJA7)
- Escherichia coli O7:K1 (strain IAI39 / ExPEC): fabA (B7NM20)
- Escherichia coli O8 (strain IAI1): fabA (B7M883)
- Escherichia coli O81 (strain ED1a): fabA (B7MS65)
- Escherichia coli O9:H4 (strain HS): fabA (A7ZYQ6)
- Escherichia fergusonii (strain ATCC 35469 / DSM 13698 / CCUG 18766 / IAM 14443 / JCM 21226 / LMG 7866 / NBRC 102419 / NCTC 12128 / CDC 0568-73): fabA (B7LNW4)
- Gillisella ampelina (strain ATCC BAA-846 / DSM 112012 / S4) (Agrobacterium vitis): fabA (B9JYL4)
- Glaesserella parasuis serovar 5 (strain SH0165) (Haemophilus parasuis): fabA (B8F8M2)
- Haemophilus ducreyi (strain 35000HP / ATCC 700724): fabA (Q7U343)
- Haemophilus influenzae (strain 86-028NP): fabA (Q4QKK1)
- Haemophilus influenzae (strain ATCC 51907 / DSM 11121 / KW20 / Rd): fabA (P45159)
- Haemophilus influenzae (strain PittGG): fabA (A5UEY7)
- Hahella chejuensis (strain KCTC 2396): fabA (Q2S8H5)
- Halorhodospira halophila (strain DSM 244 / SL1) (Ectothiorhodospira halophila (strain DSM 244 / SL1)): fabA (A1WT00)
- Hamiltonella defensa subsp. Acyrthosiphon pisum (strain 5AT): fabA (C4K8W9)
- Histophilus somni (strain 129Pt) (Haemophilus somnus): fabA (Q0I3F9)
- Hydrogenovibrio crunogenus (strain DSM 25203 / XCL-2) (Thiomicrospira crunogena): fabA (Q31E87)
- Hyphomonas neptunium (strain ATCC 15444): fabA (Q0BWN5)
- Idiomarina loihiensis (strain ATCC BAA-735 / DSM 15497 / L2-TR): fabA (Q5QYY0)
- Klebsiella pneumoniae subsp. pneumoniae (strain ATCC 700721 / MGH 78578): fabA (A6T748)
- Klebsiella variicola (strain 342) (Klebsiella pneumoniae): fabA (B5XY51)
- Mannheimia succiniciproducens (strain KCTC 0769BP / MBEL55E): fabA (Q65TA9)
- Maricaulis maris (strain MCS10) (Caulobacter maris): fabA (Q0AK52)
- Marinomonas sp. (strain MWYL1): fabA (A6W357)
- Mesorhizobium japonicum (strain LMG 29417 / CECT 9101 / MAFF 303099) (Mesorhizobium loti (strain MAFF 303099)): fabA (Q98BH8)
- Methylobacillus flagellatus (strain ATCC 51484 / DSM 6875 / VKM B-1610 / KT): fabA (Q1H026)
- Methylococcus capsulatus (strain ATCC 33009 / NCIMB 11132 / Bath): fabA (Q603C9)
- Nitrobacter hamburgensis (strain DSM 10229 / NCIMB 13809 / X14): fabA (Q1QS54)
- Nitrobacter winogradskyi (strain ATCC 25391 / DSM 10237 / CIP 104748 / NCIMB 11846 / Nb-255): fabA (Q3SWN9)
- Nitrosococcus oceani (strain ATCC 19707 / BCRC 17464 / JCM 30415 / NCIMB 11848 / C-107): fabA (Q3J9C3)
- Pasteurella multocida (strain Pm70): fabA (Q9CNE8)
- Pectobacterium atrosepticum (strain SCRI 1043 / ATCC BAA-672) (Erwinia carotovora subsp. atroseptica): fabA (Q6D6D7)
- Pectobacterium carotovorum subsp. carotovorum (strain PC1): fabA (C6DKY2)
- Photobacterium profundum (strain SS9): fabA (Q6LR96)
- Photorhabdus laumondii subsp. laumondii (strain DSM 15139 / CIP 105565 / TT01) (Photorhabdus luminescens subsp. laumondii): fabA (Q7MB46)
- Proteus mirabilis (strain HI4320): fabA (B4EVD3)
- Pseudoalteromonas atlantica (strain T6c / ATCC BAA-1087): fabA (Q15UB1)
- Pseudoalteromonas translucida (strain TAC 125): fabA (Q3IGG9)
- Pseudomonas aeruginosa (strain ATCC 15692 / DSM 22644 / CIP 104116 / JCM 14847 / LMG 12228 / 1C / PRS 101 / PAO1): fabA (O33877)
- Pseudomonas aeruginosa (strain LESB58): fabA (B7UVB1)
- Pseudomonas aeruginosa (strain UCBPP-PA14): fabA (Q02K95)
- Pseudomonas entomophila (strain DSM 28517 / CCUG 61470 / CECT 7985 / L48): fabA (Q1I7M6)
- Pseudomonas fluorescens (strain ATCC BAA-477 / NRRL B-23932 / Pf-5): fabA (Q4KFX0)
- Pseudomonas fluorescens (strain Pf0-1): fabA (Q3K8F5)
- Pseudomonas fluorescens (strain SBW25): fabA (C3K743)
- Pseudomonas paraeruginosa (strain DSM 24068 / PA7) (Pseudomonas aeruginosa (strain PA7)): fabA (A6V7I3)
- Pseudomonas putida (strain ATCC 47054 / DSM 6125 / CFBP 8728 / NCIMB 11950 / KT2440): fabA (Q88FC4)
- Pseudomonas putida (strain ATCC 700007 / DSM 6899 / JCM 31910 / BCRC 17059 / LMG 24140 / F1): fabA (A5W140)
- Pseudomonas putida (strain GB-1): fabA (B0KNV6)
- Pseudomonas putida (strain W619): fabA (B1JAU1)
- Pseudomonas savastanoi pv. phaseolicola (strain 1448A / Race 6) (Pseudomonas syringae pv. phaseolicola (strain 1448A / Race 6)): fabA (Q48K61)
- Pseudomonas syringae pv. syringae (strain B728a): fabA (Q4ZUV9)
- Pseudomonas syringae pv. tomato (strain ATCC BAA-871 / DC3000): fabA (Q883Y6)
- Rhizobium meliloti (strain 1021) (Ensifer meliloti) (Sinorhizobium meliloti): fabA (Q92SV8)
- Rhizobium rhizogenes (strain K84 / ATCC BAA-868) (Agrobacterium radiobacter): fabA (B9JGS3)
- Rhodopseudomonas palustris (strain ATCC BAA-98 / CGA009): fabA (P61450)
- Rhodopseudomonas palustris (strain BisA53): fabA (Q07V18)
- Rhodopseudomonas palustris (strain BisB18): fabA (Q21CG2)
- Rhodopseudomonas palustris (strain BisB5): fabA (Q13EM9)
- Rhodopseudomonas palustris (strain HaA2): fabA (Q2J2I6)
- Rhodopseudomonas palustris (strain TIE-1): fabA (B3QAA3)
- Saccharophagus degradans (strain 2-40 / ATCC 43961 / DSM 17024): fabA (Q21M18)
- Salmonella agona (strain SL483): fabA (B5F1V1)
- Salmonella arizonae (strain ATCC BAA-731 / CDC346-86 / RSK2980): fabA (A9MHT5)
- Salmonella choleraesuis (strain SC-B67): fabA (Q57QT6)
- Salmonella dublin (strain CT_02021853): fabA (B5FQZ7)
- Salmonella enteritidis PT4 (strain P125109): fabA (B5QZF7)
- Salmonella gallinarum (strain 287/91 / NCTC 13346): fabA (B5R6C0)
- Salmonella heidelberg (strain SL476): fabA (B4TDZ4)
- Salmonella newport (strain SL254): fabA (B4T1Z7)
- Salmonella paratyphi A (strain AKU_12601): fabA (B5BBL3)
- Salmonella paratyphi A (strain ATCC 9150 / SARB42): fabA (Q5PGD2)
- Salmonella paratyphi B (strain ATCC BAA-1250 / SPB7): fabA (A9N6X4)
- Salmonella paratyphi C (strain RKS4594): fabA (C0Q8D8)
- Salmonella schwarzengrund (strain CVM19633): fabA (B4TSI0)
- Salmonella typhi: fabA (P64106)
- Salmonella typhimurium (strain LT2 / SGSC1412 / ATCC 700720): fabA (P64105)
- Serratia proteamaculans (strain 568): fabA (A8GCL5)
- Shewanella amazonensis (strain ATCC BAA-1098 / SB2B): fabA (A1S606)
- Shewanella baltica (strain OS155 / ATCC BAA-1091): fabA (A3D5P5)
- Shewanella baltica (strain OS185): fabA (A6WPK1)
- Shewanella baltica (strain OS195): fabA (A9L586)
- Shewanella baltica (strain OS223): fabA (B8E711)
- Shewanella denitrificans (strain OS217 / ATCC BAA-1090 / DSM 15013): fabA (Q12LD1)
- Shewanella frigidimarina (strain NCIMB 400): fabA (Q07ZR8)
- Shewanella halifaxensis (strain HAW-EB4): fabA (B0TIX2)
- Shewanella loihica (strain ATCC BAA-1088 / PV-4): fabA (A3QDY5)
- Shewanella oneidensis (strain ATCC 700550 / JCM 31522 / CIP 106686 / LMG 19005 / NCIMB 14063 / MR-1): fabA (Q8EFV9)
- Shewanella pealeana (strain ATCC 700345 / ANG-SQ1): fabA (A8H3Y6)
- Shewanella piezotolerans (strain WP3 / JCM 13877): fabA (B8CPF2)
- Shewanella putrefaciens (strain CN-32 / ATCC BAA-453): fabA (A4Y5X9)
- Shewanella sediminis (strain HAW-EB3): fabA (A8FW54)
- Shewanella sp. (strain ANA-3): fabA (A0KVM1)
- Shewanella sp. (strain MR-4): fabA (Q0HJZ4)
- Shewanella sp. (strain MR-7): fabA (Q0HW95)
- Shewanella sp. (strain W3-18-1): fabA (A1RKL7)
- Shewanella woodyi (strain ATCC 51908 / MS32): fabA (B1KDN5)
- Shigella boydii serotype 18 (strain CDC 3083-94 / BS512): fabA (B2TTU1)
- Shigella boydii serotype 4 (strain Sb227): fabA (Q31YL7)
- Shigella dysenteriae serotype 1 (strain Sd197): fabA (Q32HV2)
- Shigella flexneri: fabA (P0A6Q5)
- Shigella sonnei (strain Ss046): fabA (Q3Z3G7)
- Sinorhizobium fredii (strain NBRC 101917 / NGR234): fabA (C3MC75)
- Sinorhizobium medicae (strain WSM419) (Ensifer medicae): fabA (A6UF38)
- Sodalis glossinidius (strain morsitans): fabA (Q2NU74)
- Stenotrophomonas maltophilia (strain K279a): fabA (B2FLR1)
- Stenotrophomonas maltophilia (strain R551-3): fabA (B4SIF4)
- Streptococcus mutans serotype c (strain ATCC 700610 / UA159): fabM (Q8DSN0)
- Streptococcus pneumoniae (strain ATCC BAA-255 / R6): fabM (Q8DR19)
- Stutzerimonas stutzeri (strain A1501) (Pseudomonas stutzeri): fabA (A4VKR6)
- Teredinibacter turnerae (strain ATCC 39867 / T7901): fabA (C5BQA1)
- Vibrio campbellii (strain ATCC BAA-1116): fabA (A7N0M3)
- Vibrio cholerae serotype O1 (strain ATCC 39315 / El Tor Inaba N16961): fabA (Q9KS00)
- Vibrio cholerae serotype O1 (strain ATCC 39541 / Classical Ogawa 395 / O395): fabA (A5F850)
- Vibrio cholerae serotype O1 (strain M66-2): fabA (C3LMG6)
- Vibrio parahaemolyticus serotype O3:K6 (strain RIMD 2210633): fabA (Q87PC5)
- Vibrio vulnificus (strain CMCP6): fabA (Q8D9H3)
- Vibrio vulnificus (strain YJ016): fabA (Q7M7J5)
- Wigglesworthia glossinidia brevipalpis: fabA (Q8D2Q4)
- Xanthomonas campestris pv. campestris (strain 8004): fabA (Q4UQI1)
- Xanthomonas campestris pv. campestris (strain ATCC 33913 / DSM 3586 / NCPPB 528 / LMG 568 / P 25): fabA (Q8PCW9)
- Xanthomonas campestris pv. campestris (strain B100): fabA (B0RVP4)
- Xanthomonas citri pv. citri (strain 306): fabA (Q8PGJ2)
- Xanthomonas euvesicatoria pv. vesicatoria (strain 85-10) (Xanthomonas campestris pv. vesicatoria): fabA (Q3BP41)
- Xanthomonas oryzae pv. oryzae (strain KACC10331 / KXO85): fabA (Q5H4V4)
- Xanthomonas oryzae pv. oryzae (strain MAFF 311018): fabA (Q2P7N0)
- Xylella fastidiosa (strain 9a5c): fabA (Q9PFT5)
- Xylella fastidiosa (strain M12): fabA (B0U452)
- Xylella fastidiosa (strain M23): fabA (B2I7H0)
- Xylella fastidiosa (strain Temecula1 / ATCC 700964): fabA (Q87B86)
- Yersinia enterocolitica serotype O:8 / biotype 1B (strain NCTC 13174 / 8081): fabA (A1JMS5)
- Yersinia pestis: fabA (Q8ZG80)
- Yersinia pestis bv. Antiqua (strain Angola): fabA (A9R7H1)
- Yersinia pestis bv. Antiqua (strain Antiqua): fabA (Q1CA31)
- Yersinia pestis bv. Antiqua (strain Nepal516): fabA (Q1CGK4)
- Yersinia pseudotuberculosis serotype I (strain IP32953): fabA (Q66CF3)
- Yersinia pseudotuberculosis serotype O:1b (strain IP 31758): fabA (A7FJT3)
